Pathway figure: Genes and environmental factors involved in the regulation of DON synthesis
Paper: Advances in Understanding Fusarium graminearum: Genes Involved in the Regulation of Sexual Development, Pathogenesis, and Deoxynivalenol Biosynthesis. Gang Niu, et al. Genes (Basel). 2024 Apr;15(4). PMC11050156, F3
Automatic matches of the figure's words to Homo sapiens gene names (unchecked): SETD1A, TMPRSS11D, DNLZ, HDAC9, HDAC1, HDAC2, HDAC3, HDAC8, HDAC4, HDAC5, HDAC7, HDAC6, HDAC10, SIRT1, SIRT2, SIRT3, SIRT4, SIRT5, SIRT6, SIRT7, HDAC11, TRI-AAT9-1, BPTF, EIF2AK2, FBLIM1, GOPC, TRDN, MSX2, CAMP

Caption: Genes and environmental factors involved in the regulation of DON synthesis. Factors of the environment, such as oxidative stress and nutrition, induce DON synthesis during F. graminearum infection. The transmembrane protein FgSho1 is required for deoxynivalenol (DON) biosynthesis in F. graminearum. FgSho1 physically interacts with the MAPK module FgSte50-Ste11-Ste7. Gpa1 and Gpb1 act as negative regulators of DON production. FgCap1 interacts with adenylate cyclase Fac1 and modulates DON production via cAMP signaling. Cpk1 is the major PKA catalytic subunit gene involved in DON synthesis. The cAMP phosphodiesterase Pde2 and the regulatory subunit of PKA (PKR) also negatively regulate DON production. DON biosynthesis is blocked when all three MAPKs are deleted in F. graminearum. Tri6 activates the expression of most genes in the DON biosynthetic pathway. TRI10 has been suggested to act upstream of TRI6. AreA mediates the regulation of deoxynivalenol (DON) synthesis by cAMP signaling. AreA is involved in the transcriptional regulation of TRI genes through its interaction with Tri10. FgSR and FgRrg-1 are closely related to the synthesis of DON and the expression of DON synthesis-related genes. Deleting the heterochromatin protein Hep1 suppresses the expression of TRI5 and TRI6. FgSet1-mediated histone 3 lysine 4 methylations (H3K4me) modulate the expression of TRI genes. Histone acetyltransferase (HAT) and histone deacetylase (HDAC) complexes have been shown to be associated with DON synthesis. Tri5 cyclizes farnesyl pyrophosphate (FPP) to trichodiene (TDN). TDN is then converted to calonectrin (CAL) by nine reactions sequentially catalyzed by Tri4, Tri101, Tri11, and Tri3. CAL is hydroxylated by Tri1 and deacetylated by Tri8, leading to the formation of either 3-ADON or 15-ADON, followed by DON. Tri1 and Tri4 are localized to toxisome which is formed through remodeling of the endoplasmic reticulum (ER) and involved in the early and late steps of DON biosynthesis. Tri12 facilitates the transport of trichothecene metabolites across a membrane barrier and confers toxin resistance
